Testis-specific serine/threonine-protein kinase 6 (gene TSSK6, UniProt Q9BXA6, HMDBP08830, locus 19p13.11); also called CT72, Cancer/testis antigen 72, Serine/threonine-protein kinase SSTK, Small serine/threonine kinase, TSK-6, TSSK-6, Testis-specific kinase 6

Organism: Homo sapiens
EC: 2.7.11.1
General function: Involved in protein kinase activity
Specific function: Required for sperm production and function. Plays a role in DNA condensation during postmeiotic chromatin remodeling
Domains: Pkinase (PF00069)

Associated metabolites
Magnesium; Adenosine triphosphate; ADP

Gene Ontology
Function: transferase activity; cation binding; metal ion binding; binding; catalytic activity; protein serine/threonine kinase activity; protein kinase activity; ion binding; purine nucleoside binding; adenyl nucleotide binding; adenyl ribonucleotide binding; nucleoside binding; atp binding; kinase activity; magnesium ion binding; transferase activity, transferring phosphorus-containing groups
Process: metabolic process; cell differentiation; cellular developmental process; protein amino acid phosphorylation; cellular process; phosphorylation; cellular metabolic process; phosphate metabolic process; phosphorus metabolic process

References
PMID 14702039, PMID 15489334, PMID 15870294